Pathway figure: Transmissible ER stress shapes the leukemic microenvironment
Paper: Transmissible ER stress shapes the leukemic microenvironment. John T. Butler, et al. Oncotarget. 2019 Jun 25;10(41):4080-4082. PMC6609251, F1
Candidate Homo sapiens genes, from OCR of the figure and alias matching: GDF1, GDF7, GDF2, BMP8A, BMP15, BMP10, BMP4, GDF6, GDF3, BMP2, BMP3, BMP8B, BMP1, BMP5, CD63, GDF5, BMP6, BMP7

Caption: (A) Acute Myelogenous Leukemia cells (AML) in the bone marrow microenvironment demonstrate marked ER-stress and high expression of bone morphogenic proteins. Under conditions of ER-stress, AML cells shed copious extracellular vesicles (EVs) that transmit endoplasmic reticulum (ER) stress and bone morphogenic proteins (BMP) to recipient bone marrow cells. This activates the Unfolded Protein Response Pathway (UPR) and leads to adaptive changes among stromal components in the leukemic microenvironment to enforce a chemo-protective niche (B) BMP (orange) expression is upregulated in AML cells (Molm-14mGFP, modified to express a myristoylated GFP tag), explanted from xenograft animals, and is compartmentalized into intracytoplasmic membranes (mGFP) along with CD63 (magenta) which are indicative of pre-exosomal multivesicular bodies. Central slice from 3D-Airyscan Z-stack, scale bar = 5 μm. (C) EVs isolated from ER-stressed Molm-14 cells co-stain with anti-BMP2 and EV-marker CD63. Airyscan super resolution technique, scale bar = 500 nm.
